bisphenol A
Hemiculter leucisculus, Comparative Toxicogenomics Database, MeSH C006780

Effects on cell and tissue processes:
- [Water Pollutants, Chemical results in increased xenobiotic transport] which results in increased uptake of bisphenol A, in Muscle, Skeletal (PMID 30172116)
